Reaction: NADH + H+ + (S)-Lipoic acid <-> NAD+ + (S)-Dihydrolipoic acid (SABIO-RK)
MetaNetX Reaction: MNXR172872

Homo sapiens: dihydrolipoyl dehydrogenase (EC 1.8.1.4).
  - H+ + (S)-Lipoic acid + NADH => (S)-Dihydrolipoic acid + NAD+; recombinant; pH 6.3, 37 °C; kcat/Km((S)-Lipoic acid) 120 M^-1 s^-1, concentration(NADH) 0.0002 M, Km((S)-Lipoic acid) 0.0091 M, kcat 7.1 s^-1, concentration((S)-Lipoic acid) 0.0005 to 0.004 M
Sus scrofa: dihydrolipoyl dehydrogenase (EC 1.8.1.4).
  - H+ + (S)-Lipoic acid + NADH => (S)-Dihydrolipoic acid + NAD+; rate law Sequential; 30 °C; concentration((S)-Lipoic acid) 0 to 0.009 M, concentration(NADH) 5e-06 to 5e-05 M, Km((S)-Lipoic acid) 0.0055 ± 0.00035 M, Vmax 0.0001317 ± 1.667e-06 mol s^-1 g^-1, Km(NADH) 6e-06 ± 2.9e-07 M, concentration(unknown compound) 0.008 mg/ml
  - NAD+ + (S)-Dihydrolipoic acid => H+ + (S)-Lipoic acid + NADH; pH 7.6, 37 °C; Km((S)-Dihydrolipoic acid) 0.0043 M